Thermodynamics of the reactions of galactose dehydrogenase (EC 1.1.1.48), NIST TECRDB

D-galactose(aq) + NAD(aq) = D-galactono-1,4-lactone(aq) + NADH(aq)
  Doudoroff M.; Methods Enzymol.; 5 339 (1962). Method: spectrophotometry. Buffer: Tris + HCl.
  - K' 570, T 303.15 K, pH 6.7, rating C
D-galactose(aq) + NAD(aq) = D-galactono-1,4-lactone(aq) + NADH(aq)
  Ueberschdr K.-H.; Blachnitzky E.-O.; Kurz G.; Eur. J. Biochem.; 48 389 (1974). Method: gas-liquid chromatography. Buffer: potassium phosphate and sodium phosphate (0.1 mol dm-3).
  - K' 400, T 303.15 K, pH 6.8, rating C
  - K' 25000, T 303.15 K, pH 8.6, rating C
  - K' 390, T 298.15 K, pH 6.8, rating C